CD59 (CD59 molecule, complement regulatory protein)
Signalling relations curated in SPIKE. Organism: Homo sapiens.

- Downstream: CD59 inhibits (-) C8 complement subunits [Wickham 2011, PMID 21507937]
- Downstream: CD59 inhibits (-) C9. Extracted automatically from Kegg XML filespath:hsa04610
- Interacts with: CD9 (IP) [PMID 16189514]; CD2 (IP) [PMID 16189514]; GRB2 (Y2H) [PMID 12577067, 17145710]; SRC (IP) [PMID 16189514]; EGFR (Y2H) [PMID 12577067, 17145710]; CFTR (Y2H) [PMID 17145710]; SMAD4 (IP) [PMID 15231748, 16189514]